Reaction: 3-O-methyl-L-dopa [side 1] + L-leucine [side 2] = 3-O-methyl-L-dopa [side 2] + L-leucine [side 1]
Mass and charge balanced. Transport between compartments.
Compounds:
- 3-O-methyl-L-dopa (MNXM10073; chebi:133668), C10H13NO4, charge 0, SMILES COC1=C(O)C=CC(C[C@H]([NH3+])C(=O)[O-])=C1
- L-leucine (MNXM1106761; chebi:57427), C6H13NO2, charge 0, SMILES CC(C)C[C@H]([NH3+])C(=O)[O-]

The same reaction in each source database:
- BiGG: L-Leucine [extracellular] + 3-O-methyldopa [cytosol] = L-Leucine [cytosol] + 3-O-methyldopa [extracellular]
- VMH: L-leucine [cytosol] + 3-O-methyldopa [extracellular] => L-leucine [extracellular] + 3-O-methyldopa [cytosol]

Names: Transport of 3-O-Methyldopa

Source identifiers: BiGG CE2176t, VMH CE2176t
MetaNetX MNXR155152
